RHEA:75279: an omega-methyl-medium-chain fatty acid + reduced [NADPH--hemoprotein reductase] + O2 = an omega-hydroxy-medium-chain fatty acid + oxidized [NADPH--hemoprotein reductase] + H2O + H(+)

Left side:
- an omega-methyl-medium-chain fatty acid [ω-methyl-medium-chain fatty acid anion]: CHEBI:194240; formula C2H3O2R, charge -1; SMILES C*C(=O)[O-]
- reduced [NADPH--hemoprotein reductase]: GENERIC:11964; reactive part FMNH2 (CHEBI:57618)
- O2 [dioxygen]: CHEBI:15379; formula O2, charge 0; SMILES O=O
Right side:
- an omega-hydroxy-medium-chain fatty acid [ω-hydroxy-medium-chain fatty acid anion]: CHEBI:194241; formula C2H3O3R, charge -1; SMILES O=C([O-])*CO
- oxidized [NADPH--hemoprotein reductase]: GENERIC:11965; reactive part FMN (CHEBI:58210)
- H2O [water]: CHEBI:15377; formula H2O, charge 0; SMILES O
- H(+) [hydron]: CHEBI:15378; formula H, charge 1; SMILES [H+]
Reaction SMILES (left to right): C*C(=O)[O-].CC1=C(C)C=C2C(=C1)NC1=C(NC(=O)NC1=O)N2C[C@H](O)[C@H](O)[C@H](O)COP(=O)([O-])[O-].O=O>>O=C([O-])*CO.CC1=C(C)C=C2C(=C1)/N=C1/C(=O)[N-]C(=O)N=C1N2C[C@H](O)[C@H](O)[C@H](O)COP(=O)([O-])[O-].[H]O[H].[H+]
Status: approved, chemically balanced.
Gene Ontology function: GO:0140981 medium-chain fatty acid omega-hydroxylase activity
Cross-references: MetaCyc RXN-19719
Specific form of: an omega-methyl fatty acid + reduced [NADPH--hemoprotein reductase] + O2 = an omega-hydroxy fatty acid + oxidized [NADPH--hemoprotein reductase] + H2O + H(+) (RHEA:39023)
General form of 2 reaction(s):
- dodecanoate + reduced [NADPH--hemoprotein reductase] + O2 = 12-hydroxydodecanoate + oxidized [NADPH--hemoprotein reductase] + H2O + H(+) (RHEA:38947)
- decanoate + reduced [NADPH--hemoprotein reductase] + O2 = 10-hydroxydecanoate + oxidized [NADPH--hemoprotein reductase] + H2O + H(+) (RHEA:75283)

Enzymes curated in Swiss-Prot (2 proteins, 2 organisms):
- Homo sapiens (Human): CYP4A22, Cytochrome P450 4A22 (Q5TCH4; experimental; PMID:10860550, PMID:31199497)
- Petunia hybrida (Petunia): CYP76B9, Lauric acid 10-hydroxylase (Q14T82; experimental; PMID:17213671)

Literature: PMID:17213671
